KCNJ8: pathway-derived functional interactions
Reactome functional interaction network. Organism: Homo sapiens.

- KCNJ8 is functionally linked, without direction, to [same complex] ABCC8, ABCC9.